Organism: Salmonella typhimurium LT2
Source: RegPrecise 3
Regulator type: RNA regulatory element
Size: 11 genes in 3 operons
Method: comparative genomics reconstruction; positions are relative to the first gene's start codon

Regulated operons:
- thiB-thiP-thiQ. Element: GCCGAACTCAACGGG... at -132 (score 64.5). Genes: thiB (STM0108): Thiamin ABC transporter, substrate-binding component; thiP (STM0107): Thiamin ABC transporter, transmembrane component; thiQ (STM0106): Thiamin ABC transporter, ATPase component / Thiamine transport ATP-binding protein thiQ.
- thiM-thiD. Element: GCTTGACGACTCGGG... at -129 (score 64.1). Genes: thiM (STM2147): Hydroxyethylthiazole kinase (EC 2.7.1.50); thiD (STM2146): Phosphomethylpyrimidine kinase (EC 2.7.4.7).
- thiC-thiE-thiF-thiS-thiG-thiH. Element: GGTTATCTTGTCGGA... at -313 (score 55.5). Genes: thiC (STM4164): Phosphomethylpyrimidine synthase ThiC; thiE (STM4163): Thiamin-phosphate pyrophosphorylase (EC 2.5.1.3); thiF (STM4162): Sulfur carrier protein adenylyltransferase ThiF; thiS (STM4161): Sulfur carrier protein ThiS; thiG (STM4160): Thiazole synthase; thiH (STM4159): 2-iminoacetate synthase (EC 1.3.99.n2).

Regulon: TPP regulon
Biological process: Thiamine biosynthesis
Effector: Thiamine pyrophosphate
Regulator family: RF00059
Regulog: TPP - Enterobacteriales
